Organism: Mammalia
Source: CORUM 5.0

Subunits:
NISCH
PAK1
RAC1

Complex: NISCH-RAC1-PAK1 complex